Pathway figure: “PPAR signaling pathway” was an upregulated KEGG pathway for the transcriptomics profiling of HMEC-1 treated with MPE (0
Paper: Pressurized Hot Water Extraction of Mangosteen Pericarp and Its Associated Molecular Signatures in Endothelial Cells. Sakeena Si Yu Tan, et al. Antioxidants (Basel). 2023 Nov;12(11). PMC10669822, F6
Possible Homo sapiens genes, matched automatically to the figure's text: PLTP, CYP1A1, LPL, OLR1, MMP1, UCP1, ILK, UBC, AQP7

Caption: “PPAR signaling pathway” was an upregulated KEGG pathway for the transcriptomics profiling of HMEC-1 treated with MPE (0.05 mg/mL) for 48 h. Gene hits are highlighted in red (upregulated). DEG was identified using adjusted p-value < 0.05 and log2FC ≥ = |0.4| criteria, n = 3.
